Organism: Homo sapiens
Source: CellChatDB v2

Ligand -> receptor pairs (+ joins subunits):
- SIRPG -> CD47 (cell-cell contact; PMID 15294972)

Ligand-side genes: SIRPG (Signal-regulatory protein gamma)
Receptor genes: CD47 (Leukocyte surface antigen CD47)

Signalling family: SIRP signalling